A human disease entry

## Genes
NFE2L2 (NFE2 like bZIP transcription factor 2)

The disease described above: Immunodeficiency, developmental delay, and hypohomocysteinemia
KEGG disease H03069
Category: Inherited metabolic disorder

Immunodeficiency, developmental delay, and hypohomocysteinemia (IMDDHH) is an early-onset multisystem disorder characterized by failure to thrive, immunodeficiency, and neurological symptoms. The unique combination of white matter lesions, hypohomocysteinaemia, and increased G-6-P-dehydrogenase activity will facilitate early diagnosis and therapeutic intervention. It has been reported that activating de novo mutations in NFE2L2, which encodes NRF2, cause this disease. NRF2 is a transcription factor that regulates the expression of more than 200 genes. It is suggested that NRF2 accumulation leads to widespread misregulation of gene expression and an imbalance in cytosolic redox balance.

## Classification
Human diseases in ICD-11 classification > 05 Endocrine, nutritional or metabolic diseases > Metabolic disorders > Inborn errors of metabolism > 5C50  Inborn errors of amino acid or other organic acid metabolism

## Cross-references
ICD-11: 5C50.5
OMIM: 617744

## References
Huppke P et al. Activating de novo mutations in NFE2L2 encoding NRF2 cause a multisystem disorder. Nat Commun 8:818 (2017) doi:10.1038/s41467-017-00932-7
